3-Deoxy-D-manno-octulosonyl-lipid IV(A)
KEGG glycan G11161
Also called: Kdo-lipid IV(A); 3-Deoxy-D-manno-octulosonyl-2',3',2',3'-tetrakis(beta-hydroxymyristoyl)-D-glucosaminyl-1,6-beta-D-glucosamine 1,4'-bisphosphate; (GlcN)2 (Kdo)1 (P)2 (acyl)4

## Properties
* Composition: (GlcN)2 (Kdo)1 (P)2 (acyl)4

## Reactions
* 3-Deoxy-D-manno-octulosonyl-lipid IV(A) + CMP-3-deoxy-D-manno-octulosonate <=> Di[3-deoxy-D-manno-octulosonyl]-lipid IV(A) + CMP (R06285, EC 2.4.99.13)

## Comment
* Same as:
* C06024

## Cross-references
* GlyTouCan:
* G71961JC
* JCGGDB:
* JCGG-STR002284
